MNXR161685: Phospholipid: diacylglycerol acyltransferase (14:0/20:5(5Z,8Z,11Z,14Z,17Z)/18:2(9Z,12Z))

Reaction: 1,2-Diacyl-sn-glycerol(14:0/20:5(5Z,8Z,11Z,14Z,17Z)) (MNXM1091508) + Phosphatidylethanolamine(16:1(9Z)/18:2(9Z,12Z)) (MNXM1093859) = Triacylglycerol (14:0/20:5(5Z,8Z,11Z,14Z,17Z)/18:2(9Z,12Z)) (MNXM1094166) + a 1-acyl-sn-glycero-3-phosphoethanolamine (n-C16:1) (MNXM6601)
Not balanced or not checked.
Compounds:
- 1,2-Diacyl-sn-glycerol(14:0/20:5(5Z,8Z,11Z,14Z,17Z)) (MNXM1091508; biggM:12dgr140205n3)
- Phosphatidylethanolamine(16:1(9Z)/18:2(9Z,12Z)) (MNXM1093859; biggM:pe1619Z182n6)
- Triacylglycerol (14:0/20:5(5Z,8Z,11Z,14Z,17Z)/18:2(9Z,12Z)) (MNXM1094166; biggM:tag140205n3182n6)
- a 1-acyl-sn-glycero-3-phosphoethanolamine (n-C16:1) (MNXM6601; metacycM:CPD0-2151), C21H42NO7P, charge 0, SMILES CCCCCCCCC=CCCCCCC(=O)OC[C@@H](O)COP(=O)([O-])OCC[NH3+]

The same reaction in each source database:
- BiGG PLDAGAT_MYRS_EPA_LNA_PE_11_c (Phospholipid: diacylglycerol acyltransferase (14:0/20:5(5Z,8Z,11Z,14Z,17Z)/18:2(9Z,12Z))): 1-Acyl-sn-glycero-3-phosphoethanolamine (n-C16:1) + Triacylglycerol (14:0/20:5(5Z,8Z,11Z,14Z,17Z)/18:2(9Z,12Z)) = 1,2-Diacyl-sn-glycerol(14:0/20:5(5Z,8Z,11Z,14Z,17Z)) + Phosphatidylethanolamine(16:1(9Z)/18:2(9Z,12Z))
